H2BC21 (Homo sapiens): relations recorded in PhosphoSitePlus

H2BC21 has its phosphorylation controlled by AURKB [PMID 21253578, 22267324, 22617229, 24719451, 25884760, 27251275].